MNXR100389: Phosphogluconate dehydrogenase

Reaction: CO2 (MNXM13) + D-ribulose 5-phosphate (MNXM145) + NADPH (MNXM738702) = NADP(+) (MNXM5) + 6-phospho-D-gluconate (MNXM734080)
Mass and charge balanced.
Compounds:
- CO2 (MNXM13; chebi:16526), CO2, charge 0, SMILES O=C=O
- D-ribulose 5-phosphate (MNXM145; chebi:58121), C5H9O8P, charge -2, SMILES O=C(CO)[C@H](O)[C@H](O)COP(=O)([O-])[O-]
- NADPH (MNXM738702; chebi:57783), C21H26N7O17P3, charge -4, SMILES NC(=O)C1=CN([C@@H]2O[C@H](COP(=O)([O-])OP(=O)([O-])OC[C@H]3O[C@@H](N4C=NC5=C4N=CN=C5N)[C@H](OP(=O)([O-])[O-])[C@@H]3O)[C@@H](O)[C@H]2O)C=CC1
- NADP(+) (MNXM5; chebi:58349), C21H25N7O17P3, charge -3, SMILES NC(=O)C1=CC=C[N+]([C@@H]2O[C@H](COP(=O)([O-])OP(=O)([O-])OC[C@H]3O[C@@H](N4C=NC5=C4N=CN=C5N)[C@H](OP(=O)([O-])[O-])[C@@H]3O)[C@@H](O)[C@H]2O)=C1
- 6-phospho-D-gluconate (MNXM734080; chebi:58759), C6H10O10P, charge -3, SMILES O=C([O-])[C@H](O)[C@@H](O)[C@H](O)[C@H](O)COP(=O)([O-])[O-]
EC numbers: 1.1.1.351 (phosphogluconate dehydrogenase [NAD(P)(+)-dependent, decarboxylating]); 1.1.1.44 (phosphogluconate dehydrogenase (NADP(+)-dependent, decarboxylating))

The same reaction in each source database:
- BiGG GND (Phosphogluconate dehydrogenase): CO2 CO2 + Nicotinamide adenine dinucleotide phosphate - reduced + D-Ribulose 5-phosphate = 6-Phospho-D-gluconate + Nicotinamide adenine dinucleotide phosphate
- BiGG GNDc (Phosphogluconate Dehydrogenase): 3 CO2 CO2 + 3 Nicotinamide adenine dinucleotide phosphate - reduced + 3 D-Ribulose 5-phosphate = 3 6-Phospho-D-gluconate + 3 Nicotinamide adenine dinucleotide phosphate
- BiGG GNDer (Phosphogluconate dehydrogenase, endoplasmic reticulum): Nicotinamide adenine dinucleotide phosphate - reduced + CO2 CO2 + D-Ribulose 5-phosphate = Nicotinamide adenine dinucleotide phosphate + 6-Phospho-D-gluconate
- BiGG PGDHh (6-phosphogluconate dehydrogenase): CO2 CO2 + Nicotinamide adenine dinucleotide phosphate - reduced + D-Ribulose 5-phosphate = 6-Phospho-D-gluconate + Nicotinamide adenine dinucleotide phosphate
- KEGG R01528 (6-phospho-D-gluconate:NADP+ 2-oxidoreductase (decarboxylating)): 6-Phospho-D-gluconate + NADP+ <=> D-Ribulose 5-phosphate + CO2 + NADPH + H+
- MetaCyc RXN-9952: D-gluconate 6-phosphate + NADP+ => D-ribulose 5-phosphate + CO2 + NADPH
- Rhea 10116: 6-phospho-D-gluconate + NADP(+) = D-ribulose 5-phosphate + CO2 + NADPH
- SABIO-RK 108: NADP+ + 6-Phospho-D-gluconate = H+ + NADPH + CO2 + D-Ribulose 5-phosphate
- ModelSEED rxn01115 (6-phospho-D-gluconate:NADP+ 2-oxidoreductase (decarboxylating); 6-Phospho-D-gluconate:NADP+ 2-oxidoreductase (decarboxylating); 6-phospho-D-gluconate dehydrogenase; 6-phosphogluconate dehydrogenase; 6-phosphogluconate dehydrogenase (decarboxylating); 6-phosphogluconate dehydrogenase, decarboxylating; 6-phosphogluconate dehydrogenase, decarboxylating 1; 6-phosphogluconic carboxylase; 6-phosphogluconic dehydrogenase; 6PGD; Phosphogluconate dehydrogenase (decarboxylating); Phosphogluconate dehydrogenase (decarboxylating)-(NADP); Phosphogluconic acid dehydrogenase; R01528; phosphogluconate dehydrogenase; phosphogluconate dehydrogenase (decarboxylating); phosphogluconatedehydrogenase; phosphogluconic acid dehydrogenase): NADP + 6-Phospho-D-gluconate = NADPH + CO2 + D-Ribulose5-phosphate
- ModelSEED rxn27624 (Phosphogluconate dehydrogenase (decarboxylating); 6-Phospho-D-gluconate:NADP+ 2-oxidoreductase (decarboxylating); 6-phospho-D-gluconate dehydrogenase; 6-phospho-D-gluconate:NADP+ 2-oxidoreductase (decarboxylating); 6-phosphogluconate dehydrogenase; 6-phosphogluconate dehydrogenase (decarboxylating); 6-phosphogluconate dehydrogenase, decarboxylating; 6-phosphogluconate dehydrogenase, decarboxylating 1; 6-phosphogluconic carboxylase; 6-phosphogluconic dehydrogenase; 6PGD; 6PGLUCONDEHYDROG-RXN.d.chlamyexp.NADP_NADPH; Phosphogluconate dehydrogenase (decarboxylating)-(NADP); Phosphogluconic acid dehydrogenase; phosphogluconate dehydrogenase; phosphogluconate dehydrogenase (decarboxylating); phosphogluconatedehydrogenase; phosphogluconic acid dehydrogenase): NADP + 6-Phospho-D-gluconate = NADPH + CO2 + D-Ribulose5-phosphate
- ModelSEED rxn33304 (Phosphogluconate dehydrogenase (decarboxylating)-(NADP); 6-Phospho-D-gluconate:NADP+ 2-oxidoreductase (decarboxylating); 6-phospho-D-gluconate dehydrogenase; 6-phospho-D-gluconate:NADP+ 2-oxidoreductase (decarboxylating); 6-phosphogluconate dehydrogenase; 6-phosphogluconate dehydrogenase (decarboxylating); 6-phosphogluconate dehydrogenase, decarboxylating; 6-phosphogluconate dehydrogenase, decarboxylating 1; 6-phosphogluconic carboxylase; 6-phosphogluconic dehydrogenase; 6PGD; Phosphogluconate dehydrogenase (decarboxylating); Phosphogluconic acid dehydrogenase; phosphogluconate dehydrogenase; phosphogluconate dehydrogenase (decarboxylating); phosphogluconatedehydrogenase; phosphogluconic acid dehydrogenase; rxn127_x): NADP + 6-Phospho-D-gluconate = NADPH + CO2 + D-Ribulose5-phosphate
- ModelSEED rxn33323 (Phosphogluconate dehydrogenase (decarboxylating)-(NADP); 6-Phospho-D-gluconate:NADP+ 2-oxidoreductase (decarboxylating); 6-phospho-D-gluconate dehydrogenase; 6-phospho-D-gluconate:NADP+ 2-oxidoreductase (decarboxylating); 6-phosphogluconate dehydrogenase; 6-phosphogluconate dehydrogenase (decarboxylating); 6-phosphogluconate dehydrogenase, decarboxylating; 6-phosphogluconate dehydrogenase, decarboxylating 1; 6-phosphogluconic carboxylase; 6-phosphogluconic dehydrogenase; 6PGD; Phosphogluconate dehydrogenase (decarboxylating); Phosphogluconic acid dehydrogenase; phosphogluconate dehydrogenase; phosphogluconate dehydrogenase (decarboxylating); phosphogluconatedehydrogenase; phosphogluconic acid dehydrogenase; rxn127_m): NADP + 6-Phospho-D-gluconate = NADPH + CO2 + D-Ribulose5-phosphate
- ModelSEED rxn38006 (phosphogluconate dehydrogenase (decarboxylating); 6-Phospho-D-gluconate:NADP+ 2-oxidoreductase (decarboxylating); 6-phospho-D-gluconate dehydrogenase; 6-phospho-D-gluconate:NADP+ 2-oxidoreductase (decarboxylating); 6-phosphogluconate dehydrogenase; 6-phosphogluconate dehydrogenase (decarboxylating); 6-phosphogluconate dehydrogenase, decarboxylating; 6-phosphogluconate dehydrogenase, decarboxylating 1; 6-phosphogluconic carboxylase; 6-phosphogluconic dehydrogenase; 6PGD; Phosphogluconate dehydrogenase (decarboxylating); Phosphogluconate dehydrogenase (decarboxylating)-(NADP); Phosphogluconic acid dehydrogenase; RXN-9952.e; phosphogluconate dehydrogenase; phosphogluconatedehydrogenase; phosphogluconic acid dehydrogenase): NADP + 6-Phospho-D-gluconate = NADPH + CO2 + D-Ribulose5-phosphate
- ModelSEED rxn38009 (phosphogluconate dehydrogenase (decarboxylating); 6-Phospho-D-gluconate:NADP+ 2-oxidoreductase (decarboxylating); 6-phospho-D-gluconate dehydrogenase; 6-phospho-D-gluconate:NADP+ 2-oxidoreductase (decarboxylating); 6-phosphogluconate dehydrogenase; 6-phosphogluconate dehydrogenase (decarboxylating); 6-phosphogluconate dehydrogenase, decarboxylating; 6-phosphogluconate dehydrogenase, decarboxylating 1; 6-phosphogluconic carboxylase; 6-phosphogluconic dehydrogenase; 6PGD; Phosphogluconate dehydrogenase (decarboxylating); Phosphogluconate dehydrogenase (decarboxylating)-(NADP); Phosphogluconic acid dehydrogenase; RXN-9952.n; phosphogluconate dehydrogenase; phosphogluconatedehydrogenase; phosphogluconic acid dehydrogenase): NADP + 6-Phospho-D-gluconate = NADPH + CO2 + D-Ribulose5-phosphate
- VMH GND: Nicotinamide adenine dinucleotide phosphate + 6-Phospho-D-gluconate => Nicotinamide adenine dinucleotide phosphate - reduced + Carbon dioxide + D-ribulose 5-phosphate(2-)
- VMH GNDc: 3 Nicotinamide adenine dinucleotide phosphate + 3 6-Phospho-D-gluconate => 3 Nicotinamide adenine dinucleotide phosphate - reduced + 3 Carbon dioxide + 3 D-ribulose 5-phosphate(2-)
- VMH GNDer: Nicotinamide adenine dinucleotide phosphate + 6-Phospho-D-gluconate => Nicotinamide adenine dinucleotide phosphate - reduced + Carbon dioxide + D-ribulose 5-phosphate(2-)
